Lapatinib Drug Metabolism Action Pathway (PW145342)

Organism: Homo sapiens
Category: Drug Action

Compounds and other labels in the diagram:
Lapatinib